ATP-dependent protease subunit HslV (hslV, b3932, UniProt P0A7B8)

Organism: Escherichia coli K-12 MG1655
EC: 3.4.25.2
General function: response to heat
Specific function: Protease subunit of a proteasome-like degradation complex believed to be a general protein degrading machinery. The complex has been shown to be involved in the specific degradation of heat shock induced transcription factors such as RpoH and SulA. In addition, small hydrophobic peptides are also hydrolyzed by HslV. HslV has weak protease activity even in the absence of HslU, but this activity is induced more than 100-fold in the presence of HslU. HslU recognizes protein substrates and unfolds these before guiding them to HslV for hydrolysis. HslV is not believed to degrade folded proteins.

Gene Ontology:
Function: cytosol; HslUV protease complex; identical protein binding; metal ion binding; proteasome core complex; proteolysis involved in cellular protein catabolic process; response to heat; threonine-type endopeptidase activity